MNXR150348: indole-3-acetaldehyde-oxime,NADPH:oxidoreductase

Reaction: IAOx N-oxide (MNXM1107464) + NADP(+) (MNXM5) + H2O (WATER) = (E)-(indol-3-yl)acetaldehyde oxime (MNXM1364301) + H(+) (MNXM1) + O2 (MNXM735438) + NADPH (MNXM738702)
Mass and charge balanced.
EC numbers: 1.14.-.-

The same reaction in each source database:
- ModelSEED rxn14107 (indole-3-acetaldehyde-oxime,NADPH:oxidoreductase; R08607): NADPH + O2 + 3-Indoleacetaldoxime = H2O + NADP + IAOx N-oxide
